EC 3.1.3.5: 5'-nucleotidase (part 2 of 2)

Reaction catalysed:
- a ribonucleoside 5'-phosphate + H2O = a ribonucleoside + phosphate
Comments:
- Wide specificity for 5'-nucleotides.
Class: Hydrolases (EC 3.-.-.-) > Acting on ester bonds (EC 3.1.-.-) > Phosphoric monoester hydrolases (EC 3.1.3.-)
Rhea reactions: a ribonucleoside 5'-phosphate + H2O = a ribonucleoside + phosphate (RHEA:12484)
Cofactors recorded on its proteins: a divalent metal cation (507), Mg(2+) (30), Zn(2+) (22), Mn(2+) (10), Co(2+) (9), chloride (3), Ni(2+) (1)

- Mesorhizobium japonicum (strain LMG 29417 / CECT 9101 / MAFF 303099) (Mesorhizobium loti (strain MAFF 303099)): surE (Q98LC9)
- Methanobrevibacter smithii (strain ATCC 35061 / DSM 861 / OCM 144 / PS): surE (A5UMJ5)
- Methanocaldococcus jannaschii (strain ATCC 43067 / DSM 2661 / JAL-1 / JCM 10045 / NBRC 100440) (Methanococcus jannaschii): surE (Q57979)
- Methanocella arvoryzae (strain DSM 22066 / NBRC 105507 / MRE50): surE (Q0W2Q3)
- Methanococcoides burtonii (strain DSM 6242 / NBRC 107633 / OCM 468 / ACE-M): surE (Q12U23)
- Methanococcus maripaludis (strain C5 / ATCC BAA-1333): surE (A4FXC7)
- Methanococcus maripaludis (strain C6 / ATCC BAA-1332): surE (A9AAP6)
- Methanococcus maripaludis (strain C7 / ATCC BAA-1331): surE (A6VFZ9)
- Methanococcus maripaludis (strain DSM 14266 / JCM 13030 / NBRC 101832 / S2 / LL): surE (Q6LYE0)
- Methanococcus vannielii (strain ATCC 35089 / DSM 1224 / JCM 13029 / OCM 148 / SB): surE (A6UP61)
- Methanocorpusculum labreanum (strain ATCC 43576 / DSM 4855 / Z): surE (A2SQ45)
- Methanoculleus marisnigri (strain ATCC 35101 / DSM 1498 / JR1): surE (A3CVB4)
- Methanopyrus kandleri (strain AV19 / DSM 6324 / JCM 9639 / NBRC 100938): surE (Q8TY72)
- Methanoregula boonei (strain DSM 21154 / JCM 14090 / 6A8): surE (A7I6S6)
- Methanosarcina acetivorans (strain ATCC 35395 / DSM 2834 / JCM 12185 / C2A): surE (Q8TUG3)
- Methanosarcina barkeri (strain Fusaro / DSM 804): surE (Q46D82)
- Methanosarcina mazei (strain ATCC BAA-159 / DSM 3647 / Goe1 / Go1 / JCM 11833 / OCM 88) (Methanosarcina frisia): surE (Q8PX31)
- Methanosphaera stadtmanae (strain ATCC 43021 / DSM 3091 / JCM 11832 / MCB-3): surE (Q2NI97)
- Methanospirillum hungatei JF-1 (strain ATCC 27890 / DSM 864 / NBRC 100397 / JF-1): surE (Q2FLE8)
- Methanothermobacter thermautotrophicus (strain ATCC 29096 / DSM 1053 / JCM 10044 / NBRC 100330 / Delta H) (Methanobacterium thermoautotrophicum): surE (O27484)
- Methanothrix thermoacetophila (strain DSM 6194 / JCM 14653 / NBRC 101360 / PT) (Methanosaeta thermophila): surE (A0B8M6)
- Methylibium petroleiphilum (strain ATCC BAA-1232 / LMG 22953 / PM1): surE (A2SF75)
- Methylobacillus flagellatus (strain ATCC 51484 / DSM 6875 / VKM B-1610 / KT): surE (Q1H096)
- Methylobacterium nodulans (strain LMG 21967 / CNCM I-2342 / ORS 2060): surE (B8IN19)
- Methylobacterium radiotolerans (strain ATCC 27329 / DSM 1819 / JCM 2831 / NBRC 15690 / NCIMB 10815 / 0-1): surE (B1LXR9)
- Methylobacterium sp. (strain 4-46): surE (B0UD11)
- Methylocella silvestris (strain DSM 15510 / CIP 108128 / LMG 27833 / NCIMB 13906 / BL2): surE (B8ERC6)
- Methylococcus capsulatus (strain ATCC 33009 / NCIMB 11132 / Bath): surE (Q604W8)
- Methylorubrum extorquens (strain CM4 / NCIMB 13688) (Methylobacterium extorquens): surE (B7KPY4)
- Methylorubrum extorquens (strain PA1) (Methylobacterium extorquens): surE (A9VY48)
- Methylorubrum populi (strain ATCC BAA-705 / NCIMB 13946 / BJ001) (Methylobacterium populi): surE (B1ZJ09)
- Microcystis aeruginosa (strain NIES-843 / IAM M-2473): surE (B0JX00)
- Moorella thermoacetica (strain ATCC 39073 / JCM 9320): surE (Q2RJD1)
- Mus musculus (Mouse): Nt5c1a (A3KFX0), Nt5c1b (Q91YE9), Nt5c3a (Q9D020), Nt5c3b (Q3UFY7), Nt5c2 (Q3V1L4), Nt5e (Q61503), Acp3 (Q8CE08)
- Myxococcus xanthus (strain DK1622): surE (Q1D402)
- Naja atra (Chinese cobra): A0A2I4HXH5
- Natranaerobius thermophilus (strain ATCC BAA-1301 / DSM 18059 / JW/NM-WN-LF): surE (B2A4J5)
- Natronomonas pharaonis (strain ATCC 35678 / DSM 2160 / CIP 103997 / JCM 8858 / NBRC 14720 / NCIMB 2260 / Gabara) (Halobacterium pharaonis): surE (Q3INV7)
- Neisseria gonorrhoeae (strain ATCC 700825 / FA 1090): surE (Q5F7V9)
- Neisseria gonorrhoeae (strain NCCP11945): surE (B4RKR4)
- Neisseria meningitidis serogroup A / serotype 4A (strain DSM 15465 / Z2491): surE (Q9JTP0)
- Neisseria meningitidis serogroup B (strain ATCC BAA-335 / MC58): surE (Q9JYP8)
- Neisseria meningitidis serogroup C (strain 053442): surE (A9M0S4)
- Neisseria meningitidis serogroup C / serotype 2a (strain ATCC 700532 / DSM 15464 / FAM18): surE (A1KUT0)
- Nitratidesulfovibrio vulgaris (strain ATCC 29579 / DSM 644 / CCUG 34227 / NCIMB 8303 / VKM B-1760 / Hildenborough) (Desulfovibrio vulgaris): surE (Q72A55)
- Nitratidesulfovibrio vulgaris (strain DP4) (Desulfovibrio vulgaris): surE (A1VCE4)
- Nitratidesulfovibrio vulgaris (strain DSM 19637 / Miyazaki F) (Desulfovibrio vulgaris): surE (B8DN39)
- Nitratiruptor sp. (strain SB155-2): surE (A6Q4L7)
- Nitrobacter hamburgensis (strain DSM 10229 / NCIMB 13809 / X14): surE (Q1QME1)
- Nitrobacter winogradskyi (strain ATCC 25391 / DSM 10237 / CIP 104748 / NCIMB 11846 / Nb-255): surE (Q3SRQ5)
- Nitrosococcus oceani (strain ATCC 19707 / BCRC 17464 / JCM 30415 / NCIMB 11848 / C-107): surE (Q3JCZ4)
- Nitrosomonas europaea (strain ATCC 19718 / CIP 103999 / KCTC 2705 / NBRC 14298): surE (Q82VV9)
- Nitrosomonas eutropha (strain DSM 101675 / C91 / Nm57): surE (Q0ADP1)
- Nitrosospira multiformis (strain ATCC 25196 / NCIMB 11849 / C 71): surE (Q2YBR8)
- Nostoc sp. (strain PCC 7120 / SAG 25.82 / UTEX 2576): surE (Q8YMT3), alr3139 (Q8YSE9)
- Oleidesulfovibrio alaskensis (strain ATCC BAA-1058 / DSM 17464 / G20) (Desulfovibrio alaskensis): surE (Q30YV9)
- Parabacteroides distasonis (strain ATCC 8503 / DSM 20701 / CIP 104284 / JCM 5825 / NCTC 11152): surE (A6LF90)
- Paraburkholderia xenovorans (strain LB400): surE (Q13Z72)
- Paracoccus denitrificans (strain Pd 1222): surE (A1B5M1)
- Paramagnetospirillum magneticum (strain ATCC 700264 / AMB-1) (Magnetospirillum magneticum): surE (Q2W4A1)
- Parasynechococcus marenigrum (strain WH8102): surE (Q7U5U4)
- Parvibaculum lavamentivorans (strain DS-1 / DSM 13023 / NCIMB 13966): surE (A7HXK5)
- Pasteurella multocida (strain Pm70): surE (P57955)
- Pelobacter propionicus (strain DSM 2379 / NBRC 103807 / OttBd1): surE (A1ASL7)
- Pelotomaculum thermopropionicum (strain DSM 13744 / JCM 10971 / SI): surE (A5D2G6)
- Petrotoga mobilis (strain DSM 10674 / SJ95): surE (A9BER9)
- Phenylobacterium zucineum (strain HLK1): surE (B4RDI0)
- Phocaeicola vulgatus (strain ATCC 8482 / DSM 1447 / JCM 5826 / CCUG 4940 / NBRC 14291 / NCTC 11154) (Bacteroides vulgatus): surE (A6L1M6)
- Photobacterium profundum (strain SS9): surE (Q6LMT6)
- Photorhabdus laumondii subsp. laumondii (strain DSM 15139 / CIP 105565 / TT01) (Photorhabdus luminescens subsp. laumondii): surE (Q7N8K4)
- Picosynechococcus sp. (strain ATCC 27264 / PCC 7002 / PR-6) (Agmenellum quadruplicatum): surE (B1XPE2)
- Picrophilus torridus (strain ATCC 700027 / DSM 9790 / JCM 10055 / NBRC 100828 / KAW 2/3): surE (Q6KZ11)
- Polaromonas naphthalenivorans (strain CJ2): surE (A1VQF4)
- Polaromonas sp. (strain JS666 / ATCC BAA-500): surE (Q128R7)
- Polynucleobacter asymbioticus (strain DSM 18221 / CIP 109841 / QLW-P1DMWA-1) (Polynucleobacter necessarius subsp. asymbioticus): surE (A4SYE9)
- Pongo abelii (Sumatran orangutan) (Pongo pygmaeus abelii): NT5C2 (Q5RA22)
- Porphyromonas gingivalis (strain ATCC 33277 / DSM 20709 / CIP 103683 / JCM 12257 / NCTC 11834 / 2561): surE (B2RH81)
- Porphyromonas gingivalis (strain ATCC BAA-308 / W83): surE (Q7MT32)
- Prochlorococcus marinus (strain AS9601): surE (A2BSJ2)
- Prochlorococcus marinus (strain MIT 9211): surE (A9BBN4)
- Prochlorococcus marinus (strain MIT 9215): surE (A8G678)
- Prochlorococcus marinus (strain MIT 9301): surE (A3PEA4)
- Prochlorococcus marinus (strain MIT 9303): surE (A2CB17)
- Prochlorococcus marinus (strain MIT 9312): surE (Q319M0)
- Prochlorococcus marinus (strain MIT 9313): surE (Q7V8I0)
- Prochlorococcus marinus (strain MIT 9515): surE (A2BXX8)
- Prochlorococcus marinus (strain NATL1A): surE (A2C436)
- Prochlorococcus marinus (strain NATL2A): surE (Q46JK0)
- Prochlorococcus marinus (strain SARG / CCMP1375 / SS120): surE (Q7VAV8)
- Prochlorococcus marinus subsp. pastoris (strain CCMP1986 / NIES-2087 / MED4): surE (Q7V0I6)
- Proteus mirabilis (strain HI4320): surE (B4F224)
- Protochlamydia amoebophila (strain UWE25): surE (Q6MCW1)
- Pseudoalteromonas atlantica (strain T6c / ATCC BAA-1087): surE (Q15P28)
- Pseudoalteromonas translucida (strain TAC 125): surE (Q3IDD3)
- Pseudomonas aeruginosa (strain ATCC 15692 / DSM 22644 / CIP 104116 / JCM 14847 / LMG 12228 / 1C / PRS 101 / PAO1): PA0065 (Q9I767), surE (Q9HY05)
- Pseudomonas aeruginosa (strain LESB58): surE (B7V8C4)
- Pseudomonas aeruginosa (strain UCBPP-PA14): surE (Q02R97)
- Pseudomonas entomophila (strain DSM 28517 / CCUG 61470 / CECT 7985 / L48): surE (Q1I654)
- Pseudomonas fluorescens (strain ATCC BAA-477 / NRRL B-23932 / Pf-5): surE (Q4KHE8)
- Pseudomonas fluorescens (strain Pf0-1): surE (Q3KH84)
- Pseudomonas fluorescens (strain SBW25): surE (C3K705)
- Pseudomonas paraeruginosa (strain DSM 24068 / PA7) (Pseudomonas aeruginosa (strain PA7)): surE (A6V1G3)
- Pseudomonas putida (strain ATCC 47054 / DSM 6125 / CFBP 8728 / NCIMB 11950 / KT2440): surE (Q88MF1)
- Pseudomonas putida (strain ATCC 700007 / DSM 6899 / JCM 31910 / BCRC 17059 / LMG 24140 / F1): surE (A5W821)
- Pseudomonas putida (strain GB-1): surE (B0KSC7)
- Pseudomonas putida (strain W619): surE (B1JB30)
- Pseudomonas savastanoi pv. phaseolicola (strain 1448A / Race 6) (Pseudomonas syringae pv. phaseolicola (strain 1448A / Race 6)): surE (Q48F87)
- Pseudomonas syringae pv. syringae (strain B728a): surE (Q4ZWQ0)
- Pseudomonas syringae pv. tomato (strain ATCC BAA-871 / DC3000): surE (Q886L5)
- Pseudothermotoga lettingae (strain ATCC BAA-301 / DSM 14385 / NBRC 107922 / TMO) (Thermotoga lettingae): surE (A8F523)
- Psychrobacter cryohalolentis (strain ATCC BAA-1226 / DSM 17306 / VKM B-2378 / K5): surE (Q1QD10)
- Psychromonas ingrahamii (strain DSM 17664 / CCUG 51855 / 37): surE (A1SSR3)
- Pyrobaculum aerophilum (strain ATCC 51768 / DSM 7523 / JCM 9630 / CIP 104966 / NBRC 100827 / IM2): surE1 (Q8ZU79), surE2 (Q8ZSY4)
- Pyrobaculum arsenaticum (strain DSM 13514 / JCM 11321 / PZ6): surE (A4WJK1)
- Ralstonia nicotianae (strain ATCC BAA-1114 / GMI1000) (Ralstonia solanacearum): surE (Q8Y040)
- Ralstonia pickettii (strain 12J): surE (B2U9T8)
- Rattus norvegicus (Rat): Nt5c3b (Q6AYP7), Nt5c2 (D3ZMY7), Nt5e (P21588), Acp3 (P20646)
- Rhipicephalus microplus (Cattle tick) (Boophilus microplus): P52307
- Rhizobium etli (strain ATCC 51251 / DSM 11541 / JCM 21823 / NBRC 15573 / CFN 42): surE (Q2K966)
- Rhizobium etli (strain CIAT 652): surE (B3PXU4)
- Rhizobium johnstonii (strain DSM 114642 / LMG 32736 / 3841) (Rhizobium leguminosarum bv. viciae): surE (Q1MHM1)
- Rhizobium leguminosarum bv. trifolii (strain WSM2304): surE (B5ZMG1)
- Rhizobium meliloti (strain 1021) (Ensifer meliloti) (Sinorhizobium meliloti): surE (O08248)
- Rhizobium rhizogenes (strain K84 / ATCC BAA-868) (Agrobacterium radiobacter): surE (B9JEH2)
- Rhizorhabdus wittichii (strain DSM 6014 / CCUG 31198 / JCM 15750 / NBRC 105917 / EY 4224 / RW1) (Sphingomonas wittichii): surE (A5V3Z0)
- Rhodopirellula baltica (strain DSM 10527 / NCIMB 13988 / SH1): surE (Q7UKT6)
- Rhodopseudomonas palustris (strain ATCC BAA-98 / CGA009): surE (Q6N5X7)
- Rhodopseudomonas palustris (strain BisA53): surE (Q07N44)
- Rhodopseudomonas palustris (strain BisB18): surE (Q214W6)
- Rhodopseudomonas palustris (strain BisB5): surE (Q136H7)
- Rhodopseudomonas palustris (strain HaA2): surE (Q2IWG9)
- Rhodopseudomonas palustris (strain TIE-1): surE (B3Q6H7)
- Rhodospirillum rubrum (strain ATCC 11170 / ATH 1.1.1 / DSM 467 / LMG 4362 / NCIMB 8255 / S1): surE (Q2RTH6)
- Roseobacter denitrificans (strain ATCC 33942 / OCh 114) (Erythrobacter sp. (strain OCh 114)) (Roseobacter denitrificans): surE (Q163U3)
- Rubrivivax gelatinosus (strain NBRC 100245 / IL144): surE (Q9JP92)
- Rubrobacter xylanophilus (strain DSM 9941 / JCM 11954 / NBRC 16129 / PRD-1): surE (Q1ATN8)
- Ruegeria pomeroyi (strain ATCC 700808 / DSM 15171 / DSS-3) (Silicibacter pomeroyi): surE (Q5LQ08)
- Ruegeria sp. (strain TM1040) (Silicibacter sp.): surE (Q1GFP2)
- Ruthia magnifica subsp. Calyptogena magnifica: surE (A1AXG6)
- Saccharomyces cerevisiae (strain ATCC 204508 / S288c) (Baker's yeast): SMN1 (P38887)
- Salinibacter ruber (strain DSM 13855 / M31): surE (Q2S1H7)
- Salmonella arizonae (strain ATCC BAA-731 / CDC346-86 / RSK2980): surE (A9MF31)
- Salmonella choleraesuis (strain SC-B67): surE (Q57KJ7)
- Salmonella enteritidis PT4 (strain P125109): surE (B5QW15)
- Salmonella gallinarum (strain 287/91 / NCTC 13346): surE (B5RDQ0)
- Salmonella newport (strain SL254): surE (B4T454)
- Salmonella paratyphi A (strain AKU_12601): surE (B5BEY1)
- Salmonella paratyphi A (strain ATCC 9150 / SARB42): surE (Q5PEG4)
- Salmonella paratyphi B (strain ATCC BAA-1250 / SPB7): surE (A9N2D0)
- Salmonella pullorum: ushA (Q9RN37)
- Salmonella schwarzengrund (strain CVM19633): surE (B4TTV8)
- Salmonella typhi: surE (P66882)
- Salmonella typhimurium (strain LT2 / SGSC1412 / ATCC 700720): surE (P66881)
- Schizosaccharomyces pombe (strain 972 / ATCC 24843) (Fission yeast): efn1 (Q9HDU9), efn2 (Q9US39)
- Serratia proteamaculans (strain 568): surE (A8G9Z5)
- Shewanella amazonensis (strain ATCC BAA-1098 / SB2B): surE (A1S4E2)
- Shewanella baltica (strain OS155 / ATCC BAA-1091): surE (A3D790)
- Shewanella baltica (strain OS185): surE (A6WR23)
- Shewanella baltica (strain OS195): surE (A9KYG5)
- Shewanella baltica (strain OS223): surE (B8E8T6)
- Shewanella denitrificans (strain OS217 / ATCC BAA-1090 / DSM 15013): surE (Q12PY9)
- Shewanella frigidimarina (strain NCIMB 400): surE (Q086A5)
- Shewanella halifaxensis (strain HAW-EB4): surE (B0TK09)
- Shewanella loihica (strain ATCC BAA-1088 / PV-4): surE (A3QC82)
- Shewanella oneidensis (strain ATCC 700550 / JCM 31522 / CIP 106686 / LMG 19005 / NCIMB 14063 / MR-1): surE (Q8EBR5)
- Shewanella pealeana (strain ATCC 700345 / ANG-SQ1): surE (A8H1T0)
- Shewanella putrefaciens (strain CN-32 / ATCC BAA-453): surE (A4Y938)
- Shewanella sediminis (strain HAW-EB3): surE (A8FST3)
- Shewanella sp. (strain ANA-3): surE (A0KU87)
- Shewanella sp. (strain MR-4): surE (Q0HL67)
- Shewanella sp. (strain MR-7): surE (Q0HXG5)
- Shewanella sp. (strain W3-18-1): surE (A1RHF8)
- Shewanella woodyi (strain ATCC 51908 / MS32): surE (B1KPT1)
- Shigella boydii serotype 18 (strain CDC 3083-94 / BS512): surE (B2TZI7)
- Shigella boydii serotype 4 (strain Sb227): surE (Q31XA6)
- Shigella dysenteriae serotype 1 (strain Sd197): surE (Q32CI6)
- Shigella flexneri: surE (Q83JY2), yrfG (P64637)
- Shigella flexneri serotype 5b (strain 8401): surE (Q0T1H5)
- Shigella sonnei (strain Ss046): surE (Q3YYB8)
- Sinorhizobium fredii (strain NBRC 101917 / NGR234): surE (C3MBU3)
- Sinorhizobium medicae (strain WSM419) (Ensifer medicae): surE (A6U8N9)
- Sodalis glossinidius (strain morsitans): surE (Q2NVM2)
- Solidesulfovibrio magneticus (strain ATCC 700980 / DSM 13731 / RS-1) (Desulfovibrio magneticus): surE (C4XNX3)
- Sorangium cellulosum (strain So ce56) (Polyangium cellulosum (strain So ce56)): surE (A9GFF6)
- Stenotrophomonas maltophilia (strain K279a): surE (B2FK94)
- Stenotrophomonas maltophilia (strain R551-3): surE (B4SR92)
- Streptococcus pneumoniae (strain ATCC BAA-255 / R6): pynA (Q8DPQ3)
- Stutzerimonas stutzeri (strain A1501) (Pseudomonas stutzeri): surE (A4VJV2)
- Sulfurihydrogenibium sp. (strain YO3AOP1): surE (B2VA83)
- Sulfurimonas denitrificans (strain ATCC 33889 / DSM 1251) (Thiomicrospira denitrificans (strain ATCC 33889 / DSM 1251)): surE (Q30QB8)
- Sulfurovum sp. (strain NBC37-1): surE (A6Q9V0)
- Symbiobacterium thermophilum (strain DSM 24528 / JCM 14929 / IAM 14863 / T): surE (Q67NP4)
- Synechococcus elongatus (strain ATCC 33912 / PCC 7942 / FACHB-805) (Anacystis nidulans R2): surE (Q31LH6)
- Synechococcus sp. (strain ATCC 27144 / PCC 6301 / SAUG 1402/1) (Anacystis nidulans): surE (Q5N0F0)
- Synechococcus sp. (strain CC9311): surE (Q0IC13)
- Synechococcus sp. (strain CC9605): surE (Q3AL65)
- Synechococcus sp. (strain CC9902): surE (Q3AVE5)
- Synechococcus sp. (strain JA-3-3Ab) (Cyanobacteria bacterium Yellowstone A-Prime): surE (Q2JVR3)
- Synechococcus sp. (strain RCC307): surE (A5GUT4)
- Synechococcus sp. (strain WH7803): surE (A5GMH4)
- Synechocystis sp. (strain ATCC 27184 / PCC 6803 / Kazusa): surE (P74709), sll1459 (P73440)
- Syntrophobacter fumaroxidans (strain DSM 10017 / MPOB): surE (A0LHG0)
- Syntrophomonas wolfei subsp. wolfei (strain DSM 2245B / Goettingen): surE (Q0AXU4)
- Syntrophotalea carbinolica (strain DSM 2380 / NBRC 103641 / GraBd1) (Pelobacter carbinolicus): surE (Q3A4N5)
- Syntrophus aciditrophicus (strain SB): surE (Q2LUH7)
- Thermoanaerobacter pseudethanolicus (strain ATCC 33223 / 39E) (Clostridium thermohydrosulfuricum): surE (B0K9J0)
- Thermoanaerobacter sp. (strain X514): surE (B0K177)
- Thermococcus gammatolerans (strain DSM 15229 / JCM 11827 / EJ3): surE (C5A6M8)
- Thermococcus kodakarensis (strain ATCC BAA-918 / JCM 12380 / KOD1) (Pyrococcus kodakaraensis (strain KOD1)): surE (Q5JE78)
- Thermofilum pendens (strain DSM 2475 / Hrk 5): surE (A1RYX4)
- Thermosipho africanus (strain TCF52B): surE (B7IH68)
- Thermosipho melanesiensis (strain DSM 12029 / CIP 104789 / BI429): surE (A6LL96)
- Thermosynechococcus vestitus (strain NIES-2133 / IAM M-273 / BP-1): surE (Q8DI06)
- Thermotoga maritima (strain ATCC 43589 / DSM 3109 / JCM 10099 / NBRC 100826 / MSB8): surE (P96112)
- Thermotoga neapolitana (strain ATCC 49049 / DSM 4359 / NBRC 107923 / NS-E): surE (B9K7G8)
- Thermotoga petrophila (strain ATCC BAA-488 / DSM 13995 / JCM 10881 / RKU-1): surE (A5ILS0)
- Thermotoga sp. (strain RQ2): surE (B1LB13)
- Thermus thermophilus (strain ATCC 27634 / DSM 579 / HB8): surE (Q53W92)
- Thermus thermophilus (strain ATCC BAA-163 / DSM 7039 / HB27): surE1 (Q72H70), surE2 (Q746M5)
- Thioalkalivibrio sulfidiphilus (strain HL-EbGR7): surE (B8GRG3)
- Thiobacillus denitrificans (strain ATCC 25259 / T1): surE (Q3SKJ3)
- Tolumonas auensis (strain DSM 9187 / NBRC 110442 / TA 4): surE (C4LBQ6)
- Treponema pallidum (strain DSM 117211 / Nichols): TP_0104 (O83142), surE (O83434)
- Trichodesmium erythraeum (strain IMS101): surE (Q10YV3)
- Trichormus variabilis (strain ATCC 29413 / PCC 7937) (Anabaena variabilis): surE (Q3MB98)
- Variovorax paradoxus (strain S110): surE (C5CUL9)
- Verminephrobacter eiseniae (strain EF01-2): surE (A1WE26)
- Vesicomyosocius okutanii subsp. Calyptogena okutanii (strain HA): surE (A5CVV1)
- Vibrio campbellii (strain ATCC BAA-1116): surE (A7MTT7)
- Vibrio cholerae serotype O1 (strain ATCC 39315 / El Tor Inaba N16961): nutA (Q9KQ30), surE (Q9KUI9)
- Vibrio cholerae serotype O1 (strain ATCC 39541 / Classical Ogawa 395 / O395): surE (A5F9D9)
- Vibrio cholerae serotype O1 (strain M66-2): surE (C3LS21)
- Vibrio parahaemolyticus serotype O3:K6 (strain RIMD 2210633): nutA (P22848), surE (Q87LQ5)
- Vibrio vulnificus (strain CMCP6): nutA (Q8DFG4), surE (Q8DC57)
- Vibrio vulnificus (strain YJ016): surE (Q7MHQ7)
- Wigglesworthia glossinidia brevipalpis: surE (Q8D2P7)
- Wolbachia pipientis subsp. Culex pipiens (strain wPip): surE (B3CLR5)
- Wolbachia pipientis wMel: surE (Q73G84)
- Wolbachia sp. subsp. Brugia malayi (strain TRS): surE (Q5GS87)
- Wolbachia sp. subsp. Drosophila simulans (strain wRi): surE (C0R4G7)
- Wolinella succinogenes (strain ATCC 29543 / DSM 1740 / CCUG 13145 / JCM 31913 / LMG 7466 / NCTC 11488 / FDC 602W) (Vibrio succinogenes): surE (Q7M8G1)
- Xanthomonas campestris pv. campestris (strain 8004): surE (Q4UTP8)
- Xanthomonas campestris pv. campestris (strain ATCC 33913 / DSM 3586 / NCPPB 528 / LMG 568 / P 25): surE (Q8P9Y7)
- Xanthomonas campestris pv. campestris (strain B100): surE (B0RTZ9)
- Xanthomonas citri pv. citri (strain 306): surE (Q8PLR4)
- Xanthomonas euvesicatoria pv. vesicatoria (strain 85-10) (Xanthomonas campestris pv. vesicatoria): surE (Q3BUS4)
- Xanthomonas oryzae pv. oryzae (strain KACC10331 / KXO85): surE (Q5GYL1)
- Xanthomonas oryzae pv. oryzae (strain MAFF 311018): surE (Q2P1L4)
- Xanthomonas oryzae pv. oryzae (strain PXO99A): surE (B2SUB2)
- Xenopus laevis (African clawed frog): Nt5c3b-a (Q7ZWS2), Nt5c3b-b (Q2TAG6), nt5c2 (Q6DKB0)
- Xenopus tropicalis (Western clawed frog) (Silurana tropicalis): nt5c2 (Q5EBF1)
- Xylella fastidiosa (strain 9a5c): surE (Q9PF20)
- Xylella fastidiosa (strain M12): surE (B0U4U5)
- Xylella fastidiosa (strain M23): surE (B2I8X7)
- Xylella fastidiosa (strain Temecula1 / ATCC 700964): surE (Q87AK6)
- Yersinia enterocolitica serotype O:8 / biotype 1B (strain NCTC 13174 / 8081): surE (A1JJT7), ushA (Q56878)
- Yersinia pestis: surE (Q8ZBP9)
- Yersinia pestis (strain Pestoides F): surE (A4TQ00)
- Yersinia pestis bv. Antiqua (strain Angola): surE (A9R116)
- Yersinia pestis bv. Antiqua (strain Antiqua): surE (Q1C475)
- Yersinia pestis bv. Antiqua (strain Nepal516): surE (Q1CLR3)
- Yersinia pseudotuberculosis serotype I (strain IP32953): surE (Q66EC0)
- Yersinia pseudotuberculosis serotype IB (strain PB1/+): surE (B2K580)
- Yersinia pseudotuberculosis serotype O:1b (strain IP 31758): surE (A7FLX5)
- Yersinia pseudotuberculosis serotype O:3 (strain YPIII): surE (B1JJF5)
- Zymomonas mobilis subsp. mobilis (strain ATCC 31821 / ZM4 / CP4): surE (Q5NNV1)
